Target: ALX3
Organism: Homo sapiens
Identifier: O95076
Protein name: Homeobox protein aristaless-like 3

Regulation collected from pathway and interaction resources:
- TWIST1 (Twist-related protein 1) induces transcription of ALX3 [ExTRI, NTNU.Curated; PMID 23181698]
- USF1 (Upstream stimulatory factor 1) induces transcription of ALX3 [ExTRI, NTNU.Curated; PMID 23181698]
- USF2 (Upstream stimulatory factor 2) induces transcription of ALX3 [ExTRI, NTNU.Curated; PMID 23181698]

Intercellular roles and location: intracellular